MNXR194540: reaction in the MetaNetX namespace

Reaction: L-lysyl-[collagen] + L-methionyl-[collagen] + hypobromite = [collagen]-L-lysyl-N-S-L-methionyl-[collagen] + bromide + H2O
Not balanced or not checked.
Compounds:
- L-lysyl-[collagen] (MNXM1090557; rheaG:12751)
- L-methionyl-[collagen] (MNXM1135037; rheaG:16949)
- hypobromite (MNXM732001; chebi:29250), BrO, charge -1, SMILES [O-]Br
- [collagen]-L-lysyl-N-S-L-methionyl-[collagen] (MNXM1135039; rheaG:16951)
- bromide (MNXM740736; chebi:15858), Br, charge -1, SMILES [Br-]
- H2O (WATER; mnx:WATER), H2O, charge 0, SMILES [H]O[H]

The same reaction in each source database:
- Rhea 66024: L-lysyl-[collagen] + L-methionyl-[collagen] + hypobromite = [collagen]-L-lysyl-N-S-L-methionyl-[collagen] + bromide + H2O + H(+)
